Class: protein

Ligands:
luminespib (inhibitor, inhibition; pIC50 7.8; human)

Target: TNF receptor associated protein 1
Family: Heat shock proteins
Genes: human TRAP1; mouse Trap1; rat Trap1